DNA-Cytosines (cpd26892) in ModelSEED biochemistry

formula C9H11N3O10P2R2, charge -2

Synonyms: Cytidine-In-Single-Stranded-DNAs; DNA-Containing-Cytosine; DNA-Cytidines; a DNA containing deoxycytosine; a DNA cytidine; a cytosine in DNA; a cytosine in single-stranded DNA

MetaCyc Cytidine-In-Single-Stranded-DNAs, DNA-Containing-Cytosine, DNA-Cytidines

Formed in:
- hn + DNA-deoxycytidine-thymidine-dimer <=> DNA-Cytosines + DNA-thymidines (rxn42450)
- hn + DNA-thymidine-deoxycytidine-dimer <=> DNA-Cytosines + DNA-thymidines (rxn43452)
- O2 + 2-Oxoglutarate + an-Nsup3sup-methylcytosine-in-DNA <=> CO2 + Succinate + Formaldehyde + H+ + DNA-Cytosines (rxn44331)
- hn + DNA-deoxycytidine-dimer <=> 2 DNA-Cytosines (rxn46417)
Consumed in:
- S-Adenosyl-L-methionine + DNA-Cytosines <=> S-Adenosyl-homocysteine + H+ + DNA-N4-Methylcytosine (rxn17403, EC 2.1.1.113)
- S-Adenosyl-L-methionine + DNA-Cytosines <=> S-Adenosyl-homocysteine + H+ + 5-Methylcytosine-DNA (rxn19631, EC 2.1.1.37)
- S-Adenosyl-L-methionine + DNA-Cytosines <=> S-Adenosyl-homocysteine + DNA-5-Methyl-Cytosines (rxn27504, EC 2.1.1.37)
- H2O + DNA-Cytosines <=> Cleaved-DNA (rxn40679, EC 3.1.21.8)
- H2O + DNA-Cytosines <=> 3-Phospho-DNA + DNA-with-5-prime-deoxycytosine (rxn43866, EC 3.1.21.9)
- H2O + H+ + DNA-Cytosines <=> NH3 + DNA-with-Uracils (rxn45162, EC 3.5.4.38)